Reaction: UDP-N-acetyl-alpha-D-galactosamine (MNXM1100890) + di-trans,poly-cis-Undecaprenyl phosphate (MNXM1372531) = UMP (MNXM1104823) + N-Acetyl-alpha-D-galactosaminyl-diphospho-ditrans,octacis-undecaprenol (MNXM1368154)
Mass and charge balanced.

The same reaction in each source database:
- KEGG: UDP-N-acetyl-D-galactosamine + di-trans,poly-cis-Undecaprenyl phosphate <=> UMP + N-Acetyl-alpha-D-galactosaminyl-diphospho-ditrans,octacis-undecaprenol

Names: UDP-N-acetyl-alpha-D-galactosamine:ditrans,octacis-undecaprenyl phosphate N-acetyl-D-galactosaminephosphotransferase; UDP-N-acetylgalactosamine-undecaprenyl-phosphate N-acetylgalactosaminephosphotransferase
EC numbers: 2.7.8.40 (UDP-N-acetylgalactosamine-undecaprenyl-phosphate N-acetylgalactosaminephosphotransferase)
Source identifiers: KEGG R10465
MetaNetX MNXR196370
